Protein: SOX10 (SRY-box transcription factor 10)
Species: Homo sapiens
Database: PhosphoSitePlus regulatory sites
Protein type: Cell development/differentiation; DNA-binding; Transcription factor
UniProt: P56693

Modified sites with a known effect (7):
- S24 phosphorylation: SEEPRCLsPGSAPSL | domain Sox_N | function: protein stabilization | process: cell differentiation, induced; transcription, induced; transcription, inhibited | PMID 29315345; 37481722
- S45 phosphorylation: GGSGLRAsPGPGELG | domain Sox_N | function: protein stabilization | PMID 29315345
- K55 sumoylation: PGELGKVkKEQQDGE | domain Sox_N | function: activity, induced; molecular association, regulation | process: transcription, induced; transcription, inhibited | protein binding: EGR2 (disrupted); PAX3 (disrupted) | note: SOX10 sumoylation at K55 were essential for expression of SAMMSON induced by vemurafenib. | PMID 16494873; 29295999; 34087780
- T240 phosphorylation: GQSHGPPtPPTTPKT | function: sumoylation; protein stabilization; molecular association, regulation; activity, inhibited | process: transcription, inhibited | protein binding: UBC9 (disrupted) | note: pMITF expression; inhibits sumoylation | PMID 29295999; 29315345
- T244 phosphorylation: GPPTPPTtPKTELQS | function: sumoylation; molecular association, regulation; activity, inhibited | process: transcription, inhibited | protein binding: UBC9 (disrupted) | note: inhibits sumoylation | PMID 29295999
- K246 sumoylation: PTPPTTPkTELQSGK | function: molecular association, regulation | process: transcription, inhibited | protein binding: EGR2 (disrupted); PAX3 (disrupted) | PMID 16494873
- K357 sumoylation: VDAKAQVkTETAGPQ | function: molecular association, regulation | process: transcription, inhibited | protein binding: EGR2 (disrupted); PAX3 (disrupted) | PMID 16494873
